Caption: Pairwise correlations between all members of each triplet under heat stress (red) and control conditions (blue) are shown.
Paper: Identifying mechanisms of regulation to model carbon flux during heat stress and generate testable hypotheses. Allen H. Hubbard, et al. PLoS One. 2018;13(10):e0205824. PMC6203350, F7
Pathway figure: Identifying mechanisms of regulation to model carbon flux during heat stress and generate testable hypotheses
